Pathway figure: DIETARY HYPERGLYCEMIA, GLYCEMIC INDEX AND METABOLIC RETINAL DISEASES
Paper: PMC4005015
